Glycan: (Gal)2 (GalNAc)1 (GlcNAc)2 (LFuc)1 (Neu5Ac)1
KEGG glycan G01900

Properties:
  Mass: 1389.3
  Composition: (Gal)2 (GalNAc)1 (GlcNAc)2 (LFuc)1 (Neu5Ac)1
